Polyphosphate metabolism in Komagataella pastoris
Subsystem of Torres2019 - Contextualized P. pastoris GSMM under glucose growth and various oxygenation levels (BioModels MODEL1910040001), a genome-scale metabolic model of Komagataella pastoris. It holds 3 reactions and 4 genes.

1. ATP:oligophosphate phosphotransferase (OLIGOPK), EC 2.7.4.1
   5 Phosphate + 5 ATP → oligophosphate (5-P) + 5 ADP  (vacuole)
   Genes: COBRAProtein41 [PAS_chr1-4_0017] or COBRAProtein514 [PAS_chr2-2_0420] or COBRAProtein513 [PAS_chr2-1_0668]

2. Endopolyhosphatase (POLYPPE), EC 3.6.1.10
   20 oligophosphate (5-P) ⇌ polyphosphate (100-P) + 20 H2O  (vacuole)
   Genes: COBRAProtein41 [PAS_chr1-4_0017]

3. Exopolyphosphatase (POLYPPX)
   oligophosphate (5-P) + 4 H2O → 5 Phosphate  (vacuole)
   Genes: COBRAProtein65 [PAS_chr2-1_0101]

Genes: COBRAProtein41, COBRAProtein65, COBRAProtein514, COBRAProtein513